Riboneogenesis (PW002511)

Organism: Saccharomyces cerevisiae S288C
Source: YMDB

Reactions of these enzymes among the pathway's metabolites
1. Sedoheptulose 1,7-bisphosphate + Water => D-Sedoheptulose 7-phosphate + Phosphate; enzyme: Sedoheptulose 1,7-bisphosphatase (SHB17)
2. D-Sedoheptulose 7-phosphate + D-Glyceraldehyde 3-phosphate <=> Xylulose 5-phosphate + D-Ribose 5-phosphate; enzyme: Transketolase 2 (TKL2), Transketolase 1 (TKL1)
3. Xylulose 5-phosphate + D-Ribose 5-phosphate => D-Glyceraldehyde 3-phosphate + D-Sedoheptulose 7-phosphate; enzyme: Transketolase 2 (TKL2), Transketolase 1 (TKL1)
4. D-Ribose 5-phosphate <=> D-Ribulose 5-phosphate; enzyme: Ribose-5-phosphate isomerase (RKI1)
5. D-Ribulose 5-phosphate => D-Ribose 5-phosphate; enzyme: Ribose-5-phosphate isomerase (RKI1)
6. D-ribulose 5-phosphate <=> Xylulose 5-phosphate; enzyme: Ribulose-phosphate 3-epimerase (RPE1)
7. Xylulose 5-phosphate => D-ribulose 5-phosphate; enzyme: Ribulose-phosphate 3-epimerase (RPE1)

Proteins
Transketolase 2 (TKL2, YBR117C, P33315); Transketolase 1 (TKL1, YPR074C, P23254); Ribose-5-phosphate isomerase (RKI1, YOR095C, Q12189); Ribulose-phosphate 3-epimerase (RPE1, YJL121C, P46969); Sedoheptulose 1,7-bisphosphatase (SHB17, YKR043C, P36136)

Metabolites
D-Glyceraldehyde 3-phosphate; D-Ribose 5-phosphate; D-Sedoheptulose 7-phosphate; D-Erythrose 4-phosphate; Dihydroxyacetone phosphate; Xylulose 5-phosphate; alpha-D-ribose 5-phosphate; Sedoheptulose 7-phosphate; sedoheptulose 1,7-bisphosphate; water; phosphate; D-ribulose 5-phosphate; Beta-D-Fructose 6-phosphate